Caption: Xylose-, xylobiose-, and xylan-specific responses in a representative metabolic pathway from xylan to phosphoenolpyruvate. The levels of corresponding transcripts (xylan/glucose) from the previous study (2) and enzymes quantified in the present intracellular proteome data sets are shown with color code. The squares with diagonal lines indicate proteins that were not quantified or detected by the proteomics. Abbreviations: GAPDH, glyceraldehyde-3-phosphate dehydrogenase; PGK, phosphoglycerate kinase; PGM, phosphoglycerate mutase
Paper: Multi-proteomics reveals integrated metabolic and regulatory networks for xylan catabolism in Streptomyces sp. SirexAA-E. Tatsuya Nagano, et al. Microbiol Spectr. 2026 Jan;14(1). PMC12772271, F6
Pathway figure: Xylose-, xylobiose-, and xylan-specific responses in a representative metabolic pathway from xylan to phosphoenolpyruvate
